RELA (RELA proto-oncogene, NF-kB subunit) (part 1 of 2)
Homo sapiens, CollecTRI

Content: signed transcription factor to target gene interactions collected from curated and text-mined resources

Activated targets (238):
- ABCB1: ExTRI, TFactS, TRRUST; PMID 10026303, 12527911, 18234965, 19763573, 21054339, 22927901
- ABCG2: TRRUST; PMID 10342828
- ADORA1 (adenosine A1 receptor): TRRUST; PMID 9547356
- AGER (advanced glycosylation end-product specific receptor): TRRUST; PMID 18622638, 19616578
- AGT: ExTRI, NTNU curated, TRRUST; PMID 10628750, 8613256, 8833654
- AKR1B1: TFactS; PMID 14576180
- AMH: TRRUST; PMID 15383177
- B2M (beta-2-microglobulin): SIGNOR, TFactS; PMID 12480693
- BAD (BCL2 associated agonist of cell death): TRRUST; PMID 20596645
- BCL2: ExTRI, IntAct, TFactS, TRRUST; PMID 12835724, 14739605, 14978135, 15120608, 16022909, 16453001, 17098279, 17673602, 18031796, 18158998, 18191642, 18566231 and 8 more
- BCL2A1: DoRothEA-A, HTRI, SIGNOR, TRRUST; PMID 10049356, 10733571, 11880364, 15592513, 17000776, 19343319
- BCL2L1: ExTRI, NTNU curated, TFactS, TRRUST; PMID 10585435, 10733571, 10925251, 12226754, 14739605, 14978135, 15231833, 15756023, 15856023, 15986355, 16453001, 16904634 and 7 more
- BCL3: ExTRI, TRRUST; PMID 11387332
- BECN1: ExTRI, NTNU curated; PMID 19289499, 19458474
- BGN: TRRUST; PMID 15536164
- BIRC2: GEREDB, TRRUST; PMID 12010810, 12687011, 12714587, 15050749, 15756023, 16453001, 17673602, 18566231, 20103608
- BIRC3 (baculoviral IAP repeat containing 3): DoRothEA-A, ExTRI, HTRI, NTNU curated, TRRUST; PMID 10733571, 10823821, 11297551, 11880364, 12010810, 15050749, 15231833, 15723831, 16291753, 17000776, 17673602, 18226221 and 5 more
- BIRC5: TRRUST; PMID 14739605, 17553314, 20126979
- BMP2: ExTRI, GEREDB, TRRUST; PMID 12759356, 16835229, 17884819, 19140318
- BRCA2: DoRothEA-A, HTRI, TRRUST; PMID 10961992
- CAV1 (caveolin 1): GEREDB; PMID 18077459
- CCL11 (C-C motif chemokine ligand 11): CytReg, DoRothEA-A, ExTRI, HTRI, TRRUST; PMID 10586089, 11076795, 14660485, 15531761, 15972682, 16428072, 16604092, 18714023, 22254182
- CCL15: CytReg; PMID 16364464
- CCL17: CytReg; PMID 19122653
- CCL19: CytReg, TRRUST; PMID 12820969, 17182562, 25656506
- CCL2: CytReg, DoRothEA-A, ExTRI, HTRI, IntAct, NTNU curated, TRRUST; PMID 10469356, 10530453, 10614622, 10636866, 10644332, 10744656, 10987310, 11006087, 11716760, 11949945, 12218154, 12488502 and 46 more
- CCL20: CytReg, ExTRI, TRRUST; PMID 11581170, 11749970, 12414801, 19303953, 19324905, 21825016, 21852561, 22240809, 22319003
- CCL3: CytReg, ExTRI, TRRUST; PMID 11342414, 11716760, 16982926, 17707233, 22187158
- CCL5: CytReg, ExTRI, TRRUST; PMID 10926836, 11259372, 11389171, 11413310, 11478739, 12050170, 12122011, 12388374, 12603855, 12820969, 15144466, 15972972 and 15 more
- CCNB1: TRRUST; PMID 11861406, 19610058
- CCND1: DoRothEA-A, ExTRI, HTRI, NTNU curated, TFactS, TRRUST; PMID 10409765, 10464245, 11861406, 12894581, 15755876, 15756023, 15856023, 15870875, 16453001, 16998474, 17098279, 17407600 and 16 more
- CCND2: TRRUST; PMID 18504428, 21790895
- CCR2: TRRUST; PMID 19156404
- CCR3: TRRUST; PMID 16604092
- CCR7 (C-C motif chemokine receptor 7): TRRUST; PMID 11830455, 19164127, 22158872
- CD40: ExTRI, TRRUST; PMID 10075983, 11313274, 17031478, 19164127, 9733827
- CD58: TRRUST; PMID 9733827
- CD80: SIGNOR, TRRUST; PMID 11359799, 12860928
- CD83: TRRUST; PMID 19164127
- CD86: ExTRI, TRRUST; PMID 10586028, 12574356, 15895390, 15949284, 18929846, 19164127
- CDH1: TRRUST; PMID 20683022
- CDK4: TRRUST; PMID 18425349
- CDK6: TRRUST; PMID 18504428
- CEACAM1 (CEA cell adhesion molecule 1): TRRUST; PMID 11306560
- CFI: TRRUST; PMID 10630630
- CFLAR: GOA, TRRUST; PMID 15723831, 15986355, 18073330, 18222423, 19343319
- CFTR: ExTRI, TRRUST; PMID 11114294
- CRHR1: ExTRI, GEREDB, TRRUST; PMID 20233629
- CRP (C-reactive protein): ExTRI, NTNU curated, TRRUST; PMID 12667216, 16116232, 17513780, 17704137
- CSF2: CytReg, ExTRI, TFactS, TRRUST; PMID 10608823, 11395507, 11418664, 14741709, 18056447, 18230685, 18285351, 21071440, 7636192, 8135780, 8934574, 9190901 and 2 more
- CSF3: CytReg, ExTRI; PMID 26114754, 7513199
- CTSB: TRRUST; PMID 15102937, 18598236
- CX3CL1: CytReg, GEREDB; PMID 12631113, 18230685, 18436581, 25040843, 25494456
- CXCL1: CytReg, ExTRI, TRRUST; PMID 10530453, 11112786, 15958549, 16040075, 16617094, 16799643, 16825293, 25734337, 8530498
- CXCL10: CytReg, ExTRI, NTNU curated, TRRUST; PMID 10756005, 15226358, 16253303, 16818736, 16982926, 17449583, 19342664, 19479051, 19929594, 20164184, 20833730, 21249144 and 6 more
- CXCL11: CytReg, ExTRI; PMID 17202361, 26901772
- CXCL12: CytReg, ExTRI, TRRUST; PMID 16166627, 17530707, 18310089
- CXCL2: CytReg, ExTRI, TFactS, TRRUST; PMID 12914794, 14597166, 15132979, 15666090, 15722553, 16166378, 17363596, 17449583, 18362169, 21507677, 24634218, 27076634 and 2 more
- CXCL3: CytReg; PMID 15722553
- CXCL5: CytReg, DoRothEA-A, HTRI, TRRUST; PMID 11559712, 24337575
- CXCL8: CytReg, DoRothEA-A, ExTRI, GOA, HTRI, NTNU curated, TFactS, TRRUST; PMID 10202011, 10477716, 10506755, 10530453, 10745031, 10817569, 10928981, 10969814, 10975857, 11120852, 11297551, 11342414 and 114 more
- CXCL9: CytReg; PMID 12403783, 19157479
- CXCR2: TRRUST; PMID 18555777, 19156404
- CXCR4: ExTRI, TRRUST; PMID 12690099, 16267013, 20068066, 20157762
- CYBA: GEREDB; PMID 18158642
- DICER1 (dicer 1, ribonuclease III): GOA; PMID 26435691
- DNMT1: ExTRI, NTNU curated; PMID 23457487, 24025864
- DRD2: ExTRI, NTNU curated, TRRUST; PMID 17317773, 18354387
- EBI3: CytReg, ExTRI, TRRUST; PMID 15728491, 19556516, 9733827
- EDN1: DoRothEA-A, ExTRI, HTRI, NTNU curated, TRRUST; PMID 10969841, 18226221, 21334436
- EGFR: ExTRI, TRRUST; PMID 17881446, 23379415
- EIF2AK2: GEREDB; PMID 9333018
- ELF3: ExTRI, TFactS, TRRUST; PMID 12746898
- EPAS1: TRRUST; PMID 20495570
- F3: DoRothEA-A, ExTRI, HTRI, NTNU curated, TFactS, TRRUST; PMID 11057875, 11157486, 12746898, 15242552, 18226221, 19167713, 7615158, 7929355, 9081693, 9867853
- FAF1: TRRUST; PMID 17046979
- FAS: ExTRI, NTNU curated, TRRUST; PMID 10022897, 10871852, 11290773, 11473033, 16317104, 16784892, 19628709, 22669972, 23604035, 9733827
- FASLG: ExTRI, TRRUST; PMID 10671224, 12655294, 14563113, 15160330, 15215233, 15975999, 16770006, 21359529, 9873041
- FGF8: ExTRI, TRRUST; PMID 16683270
- FLT4: TRRUST; PMID 19901262
- FMN2: ExTRI, NTNU curated; PMID 23839046
- FN1: ExTRI, GEREDB, TFactS, TRRUST; PMID 10649441, 10867646, 12372417, 18064631, 22223884
- FOS: ExTRI, NTNU curated; PMID 15155743
- FOXP3: ExTRI, IntAct, NTNU curated, TRRUST; PMID 20064450, 20462637, 21268019, 21508258, 23178569
- GADD45B: ExTRI, NTNU curated; PMID 12162804
- GALK1: GEREDB; PMID 10760563
- GATA3: TRRUST; PMID 20660789
- GBP1: ExTRI, NTNU curated; PMID 14741045
- GDF15: ExTRI, HTRI, NTNU curated; PMID 15757899
- GFAP: TRRUST; PMID 16516312, 20471977
- GSTP1: ExTRI, TRRUST; PMID 15013838
- GTF2B: TRRUST; PMID 7706261
- HBEGF: TRRUST; PMID 22641673
- HES1: ExTRI, NTNU curated, TRRUST; PMID 11884528, 17876798
- HIF1A (hypoxia inducible factor 1 subunit alpha): ExTRI, NTNU curated, TRRUST; PMID 17898080, 18498249, 23185316
- HLA-A: ExTRI, TRRUST; PMID 10845913, 12574356, 19428110
- HPSE: ExTRI, TRRUST; PMID 14558943, 17715045, 22001963
- HSD11B2 (hydroxysteroid 11-beta dehydrogenase 2): ExTRI, TRRUST; PMID 15659537, 20427719
- HSPA1A: Pavlidis2021; PMID 24041570
- HSPA1B (heat shock protein family A (Hsp70) member 1B): Pavlidis2021; PMID 24041570
- HSPD1 (heat shock protein family D (Hsp60) member 1): ExTRI, NTNU curated; PMID 19945465
- HTR1A: TFactS
- HYAL1: TRRUST; PMID 18718911
- ICAM1: DoRothEA-A, ExTRI, HTRI, NTNU curated, TFactS, TRRUST; PMID 10092659, 10228026, 10553096, 10738944, 10837365, 10926553, 10946302, 11401521, 11463837, 11877286, 12490396, 12691701 and 37 more
- IER3: DoRothEA-A, ExTRI, HTRI, SIGNOR, TRRUST; PMID 12360408, 18191642, 9703517
- IFNA1: ExTRI, TRRUST; PMID 15331713, 7957928, 8035474, 9446577
- IFNB1: CytReg, ExTRI, TRRUST; PMID 10074115, 10848607, 12005436, 12077266, 15699120, 15955070, 16125763, 17079305, 17496231, 17785777, 19570999, 20855868 and 9 more
- IFNG (interferon gamma): CytReg, DoRothEA-A, ExTRI, GEREDB, HTRI, TRRUST; PMID 10075983, 10227974, 12105194, 12757742, 12759422, 12842891, 14662860, 17035338, 17407192, 18690006, 19732956, 19929594 and 6 more
- IFNL1: CytReg, ExTRI, NTNU curated; PMID 17785777, 19570999, 22058416
- IKBKE: ExTRI, NTNU curated; PMID 15939554
- IL10 (interleukin 10): CytReg, ExTRI, TRRUST; PMID 18077329, 18760861, 19122653, 19124729, 22070873, 27324129, 9310124
- IL12A: CytReg, ExTRI, TRRUST; PMID 14568984, 17579043, 17982049, 18690006, 19122653, 19164128, 19185846, 20876114, 22070873
- IL15: CytReg; PMID 10906187
- IL17A: CytReg, TRRUST; PMID 17161467, 21243522
- IL17C: CytReg, DoRothEA-A, ExTRI, HTRI, TRRUST; PMID 21628458
- IL18: CytReg, TRRUST; PMID 10227974, 15963597, 17399992
- IL19: CytReg; PMID 18539194
- IL1A: CytReg, TRRUST; PMID 17612514, 21106671, 21131967, 23195252, 27076634, 27371733
- IL1B: CytReg, DoRothEA-A, ExTRI, HTRI, SIGNOR, TFactS, TRRUST; PMID 10080875, 10963848, 11058167, 11114294, 11395507, 12517972, 12686724, 14960579, 15292915, 15382119, 15543947, 15812237 and 33 more
- IL1RN: CytReg, ExTRI, TRRUST; PMID 12423202, 16553947, 20032313, 9185517
- IL2: CytReg, ExTRI, TRRUST; PMID 11035116, 11145913, 12027419, 15477007, 15585831, 15710339, 1604322, 16275766, 17179947, 18045535, 18207244, 19968887 and 16 more
- IL20: CytReg; PMID 17255956
- IL23A: CytReg, ExTRI, NTNU curated, TRRUST; PMID 17182554, 17569750, 17707233, 17982049, 18375954, 19122653, 19185846, 19592489, 19624579, 20228197, 20876114, 21097874
- IL27: CytReg; PMID 17985330, 20435892
- IL2RA: ExTRI, NTNU curated, TRRUST; PMID 11781710, 23144749, 7636248, 8430069, 9135552
- IL31: CytReg; PMID 25595785
- IL32 (interleukin 32): CytReg; PMID 20889550
- IL4: CytReg, ExTRI, GEREDB, TFactS, TRRUST; PMID 12516545, 14688382, 15048722, 19915002, 20139176, 21989417, 25037220, 8083467, 8135784, 8524816
- IL6: CytReg, DoRothEA-A, ExTRI, GOA, NTNU curated, SIGNOR, TRRUST; PMID 10329846, 10373597, 10469356, 10542237, 10569191, 10823821, 10903137, 10963848, 10975857, 11007957, 11058167, 11120852 and 100 more
- IL9: CytReg, ExTRI; PMID 11254693, 19387455, 22427656
- IRF1: ExTRI, TRRUST; PMID 12077266, 18694960, 21200019
- IRF4: TRRUST; PMID 17018379
- IRF7: DoRothEA-A, HTRI, TRRUST; PMID 11877397, 15265881, 16982926
- ISG20: ExTRI, NTNU curated; PMID 15064705
- JAG1: ExTRI, GEREDB, TFactS; PMID 10329626, 17098279
- JUNB: TRRUST; PMID 17018379
- KDR: ExTRI, NTNU curated; PMID 10864920
- KITLG: CytReg, ExTRI; PMID 14563684, 19197368
- LCN2: ExTRI, TRRUST; PMID 15536164, 19707556, 20220144, 24391115
- LIPE: TRRUST; PMID 17272828
- LPL: TRRUST; PMID 20200316
- MAT2A: DoRothEA-A, HTRI, TRRUST; PMID 14530285, 18226221
- MET: ExTRI, SIGNOR; PMID 19530226, 20186924
- MGMT: GEREDB, TRRUST; PMID 17875738, 22675172
- MICA: ExTRI, GEREDB, TRRUST; PMID 15494508
- MMP1: TRRUST; PMID 11376631, 16210649, 16278291, 16385502
- MMP12: TRRUST; PMID 20051654
- MMP13 (matrix metallopeptidase 13): GEREDB, TRRUST; PMID 12734180, 19022820, 19783677
- MMP14: TRRUST; PMID 19303700, 21627988
- MMP2: TRRUST; PMID 17498959, 19303700, 20352621
- MMP3 (matrix metallopeptidase 3): ExTRI, TFactS, TRRUST; PMID 11376631, 20360864, 22253074
- MMP9 (matrix metallopeptidase 9): DoRothEA-A, ExTRI, GEREDB, NTNU curated, TFactS, TRRUST; PMID 10359016, 11060311, 11376631, 12105194, 12193473, 14600595, 14755547, 15086314, 15175338, 15536164, 15605368, 16014933 and 35 more
- MST1R: ExTRI, NTNU curated; PMID 18593918
- MUC1: ExTRI, NTNU curated; PMID 12210742, 19706766
- MUC2: ExTRI, GEREDB, TRRUST; PMID 12237307, 12686724, 18176092, 19014523
- MUC5B: ExTRI, NTNU curated, TRRUST; PMID 20935193
- MYC (MYC proto-oncogene, bHLH transcription factor): ExTRI, NTNU curated, TRRUST; PMID 11114727, 12783888, 12894581, 17018379, 17673602, 17944672, 18184402, 18566231, 19469019, 19766095, 21790895, 7869034 and 2 more
- MYLK: ExTRI, NTNU curated; PMID 16474009
- NAMPT (nicotinamide phosphoribosyltransferase): ExTRI, TRRUST; PMID 16701870, 22186408
- NCAM1: TRRUST; PMID 19091137
- NFKB1: ExTRI, GEREDB, TRRUST; PMID 16135789, 16513645, 16513841, 16778171, 1740105, 19469019, 20427719, 20596645, 21420936, 23362108, 8454856, 9417120
- NLRP2: ExTRI, TRRUST; PMID 18056399
- NOLC1 (nucleolar and coiled-body phosphoprotein 1): TRRUST; PMID 21266110
- NOS1 (nitric oxide synthase 1): ExTRI, GOA, TRRUST; PMID 17081374, 17250678, 23811396
- NOS2: ExTRI, GEREDB, NTNU curated, TFactS, TRRUST; PMID 10085153, 11036073, 12057007, 14978160, 15170030, 15350552, 16169848, 16283237, 16318585, 17035338, 17041221, 17068060 and 12 more
- NOS3: DoRothEA-A, ExTRI, HTRI, TRRUST; PMID 14570928, 17081374, 18397880
- NOX4: TRRUST; PMID 20622120
- NOX5: TRRUST; PMID 22348975
- NR0B2: ExTRI, NTNU curated; PMID 19322021
- NRF1: ExTRI, NTNU curated, Pavlidis2021, TRRUST; PMID 20587593
- OPRD1: ExTRI, NTNU curated; PMID 17150179
- OPTN: TRRUST; PMID 19340308
- OSM: CytReg; PMID 25187949
- OXTR (oxytocin receptor): TRRUST; PMID 21734268
- PDCD5 (programmed cell death 5): ExTRI, NTNU curated; PMID 24343129
- PDK1: ExTRI, NTNU curated; PMID 23867003
- PDLIM7: ExTRI, NTNU curated; PMID 19279104
- PGF: GEREDB; PMID 16164411
- PLAU: DoRothEA-A, ExTRI, GEREDB, HTRI, NTNU curated, TRRUST; PMID 10467400, 11689575, 17407600, 18226221, 19165610, 20018891, 20352621, 22797919, 9914486
- PLAUR: TRRUST; PMID 12244126, 19020743
- PLIN1: TRRUST; PMID 17272828
- PLK1: ExTRI, NTNU curated; PMID 21610149
- PRF1: ExTRI, NTNU curated; PMID 12133954
- PROX1: TRRUST; PMID 19901262
- PTAFR: TRRUST; PMID 11502209
- PTEN: ExTRI, TRRUST; PMID 11799112, 14729949, 17334236, 19940030
- PTGES: TRRUST; PMID 17928629
- PTGS2: ExTRI, GEREDB, NTNU curated, Pavlidis2021, TRRUST; PMID 10827178, 11082190, 12067569, 12349897, 12466023, 12471036, 12622742, 12871860, 14645117, 14988266, 15013753, 15234907 and 31 more
- PTHLH: TRRUST; PMID 17554373
- RGS4: TRRUST; PMID 18260825
- RIPK2: TRRUST; PMID 19693652
- S100A6: ExTRI, GEREDB, NTNU curated, TRRUST; PMID 12859951, 18753141
- SAA1: ExTRI, NTNU curated, TRRUST; PMID 16236134, 23391827, 7706280
- SAA2: ExTRI, GEREDB, TFactS, TRRUST; PMID 15812237, 8244997, 9570146
- SDC1: TRRUST; PMID 16132527
- SDC4: ExTRI, NTNU curated; PMID 23576453
- SELE: DoRothEA-A, ExTRI, HTRI, TFactS, TRRUST; PMID 10946302, 11827962, 12408953, 12885753, 17371946, 19422386, 23042817, 8867672, 8878392
- SERPINB1: TRRUST; PMID 10861849
- SHH (sonic hedgehog signaling molecule): ExTRI, NTNU curated; PMID 18772349
- SIRT1: DoRothEA-A, ExTRI, HTRI, TRRUST; PMID 15152190, 20617556, 24064732
- SKP2 (S-phase kinase associated protein 2): ExTRI, NTNU curated; PMID 17513606
- SLC1A2: ExTRI, NTNU curated; PMID 15660126, 22645130, 23955341
- SLC25A27: TRRUST; PMID 20385226
- SMAD7: GEREDB; PMID 10839991
- SNAI1: TRRUST; PMID 17665043, 18477483, 19538137
- SOCS3 (suppressor of cytokine signaling 3): ExTRI, NTNU curated, TRRUST; PMID 23335796, 23386688
- SOD2: ExTRI, GEREDB, NTNU curated, TRRUST; PMID 10760955, 11880364, 14515147, 15330761, 16850160, 17085785, 18779124, 19507253, 20061391, 24047462
- SOX9: ExTRI, NTNU curated; PMID 19254740, 23592398
- STC1 (stanniocalcin 1): ExTRI, NTNU curated; PMID 18652825, 23382863
- STK39: TRRUST; PMID 18787102
- TAC1: TFactS
- TBP: TRRUST; PMID 7706261, 9023117
- TBX21: TRRUST; PMID 17407192
- TF: TRRUST; PMID 12744731, 22119392
- TFF1: TRRUST; PMID 17565651
- TFF3: TRRUST; PMID 12297725, 12912861
- TGFB1: CytReg, ExTRI; PMID 14600158, 15051419, 16365456, 19385047, 21255844, 23195252, 28148567
- TLR2: ExTRI, GEREDB, TRRUST; PMID 11739511, 12686724, 17728249, 19779021
- TLR7: TRRUST; PMID 16423052, 20658750
- TNC: ExTRI, NTNU curated, TRRUST; PMID 20723226, 9154819
- TNF: CytReg, ExTRI, IntAct, TFactS, TRRUST; PMID 10079106, 10201927, 10485496, 10551799, 10553096, 10748079, 10754326, 10837498, 10963848, 11007957, 11094063, 11259437 and 124 more
- TNFAIP3: TRRUST; PMID 10807933, 11880364, 19343319
- TNFRSF10B: TRRUST; PMID 18523266, 18599488, 19351839
- TNFRSF13C: TRRUST; PMID 20025535
- TNFSF10: GEREDB, TRRUST; PMID 11544302, 12615723, 20542572, 21243522
- TNFSF13B: CytReg, ExTRI; PMID 16497967, 17869641, 20950605
- TNFSF15: CytReg, ExTRI; PMID 15702971
- TP53: ExTRI, TFactS, TRRUST; PMID 10348347, 11032029, 15155458, 18269916, 20061391, 21332394, 21887328, 8051093, 9890939
